Azaserine (USAN/INN)
KEGG drug D03032

Properties:
- Formula: C5H7N3O4
- Exact mass: 173.0437
- Mol weight: 173.13

Efficacy:
- Antifungal

Comment:
- Same as: C19194

Cross-references:
- CAS: 115-02-6
- PubChem: 17397187
- ChEBI: 74846
- PDB-CCD: AZS[PDBj]
- J-GLOBAL: J2.894K
